triphenyltin
Danio rerio, Comparative Toxicogenomics Database, MeSH C030665

Triphenyltin results in increased expression of mRNA:
- crhb, dio1, dio2, pparg, rxrga, slc5a5, thpo, thrb, tshba, ttr, ugt1ab (PMID 32173372)

Effects on cell and tissue processes:
- triphenyltin affects post-embryonic body morphogenesis, in Yolk Sac (PMID 32173372)
- triphenyltin affects post-embryonic body morphogenesis, in Spine (PMID 32173372)
- triphenyltin affects post-embryonic body morphogenesis, in Tail (PMID 32173372)
- triphenyltin affects post-embryonic body morphogenesis, in Pericardium (PMID 32173372)
- triphenyltin affects thyroid hormone metabolic process, in Body Regions (PMID 32173372)
- [triphenyltin affects thyroid hormone metabolic process] which results in decreased abundance of Thyroxine, in Body Regions (PMID 32173372)
- [triphenyltin affects thyroid hormone metabolic process] which results in decreased abundance of Triiodothyronine, in Body Regions (PMID 32173372)
